STAT3
Type: protein
Organism: Homo sapiens
Identifier: P40763
Protein name: Signal transducer and activator of transcription 3

Curated causal relations that act on it:
1. CNTFR (Ciliary neurotrophic factor receptor subunit alpha) up-regulates STAT3 (indirect).
  Evidence (PMID 10582086; Homo sapiens): Clc/clf activates stat1 and stat3.
2. IL1B (Interleukin-1 beta) up-regulates the activity of STAT3 (indirect).
  Evidence (PMID 32454942; Homo sapiens, helper T-lymphocyte): IL-1β, an inflammatory cytokine primarily expressed in activated macrophages, monocytes, and microglia, significantly contributes to MS development. IL-1β promotes differentiation of T cells into Th17 cells via the STAT3 pathway and thereby promotes and aggravates the inflammatory environment in the CNS
3. IL20RA (Interleukin-20 receptor subunit alpha) up-regulates STAT3 (indirect).
  Evidence (PMID 12941475; Homo sapiens, T-lymphocyte, monocyte): Il-20 induces cheratin proliferation and stat-3 signal transduction pathway
4. IL20RB (Interleukin-20 receptor subunit beta) up-regulates STAT3 (indirect).
  Evidence (PMID 12941475; Homo sapiens, T-lymphocyte, monocyte): Il-20 induces cheratin proliferation and stat-3 signal transduction pathway
5. IL21R (Interleukin-21 receptor) up-regulates STAT3 (indirect).
  Evidence (PMID 15667561; Homo sapiens, monocyte, lung, skin): Interleukin 24 (il-24) is a new member of the il-10 family of cytokines and it signals through two heterodimeric receptors: il-20r1/il-20r2 and il-22r1/il-20r2. Upon binding to its receptors, il-24 induces rapid activation of stat-1 and stat-3 transcription factors,
6. IL22RA1 (Interleukin-22 receptor subunit alpha-1) up-regulates STAT3 (indirect).
  Evidence (PMID 12087100; Homo sapiens): Il-22 also induced serine phosphorylation of stat3 on ser(727).
7. IL6 (Interleukin-6) up-regulates the activity of STAT3 (indirect).
  Evidence (PMID 23869758; Rattus norvegicus, skeletal muscle): IL-6 induced dose-dependent increase in satellite cell proliferation by activating the JAK2/STAT3/cyclin D1 pathway.Treatment with 1 ng/ml IL-6 for 3 h significantly increased p-STAT3+/MyoD+ cell numbers by 44% compared to control media only .
8. MFGE8 (Lactadherin) up-regulates the activity of STAT3 (indirect).
  Evidence (PMID 21901532; Homo sapiens): In an attempt to clarify the direct anti-inflammatory role of MFG-E8, we revealed a distinct signaling pathway where MFG-E8 activates suppressor of cytokine signaling (SOCS) 3 gene expression via STAT3 mediated pathway, which in turn served as a negative regulator for LPS induced TLR4 signaling by targeting NF-κB p65 component, thereby attenuating the down-stream signaling for TNF-α production
9. OR5B21 (Olfactory receptor 5B21) up-regulates the activity of STAT3 (indirect).
  Evidence (PMID 34917897; Homo sapiens): Since NF-κB activation is an important characteristic of EMT and cancer metastasis, we evaluated the effect of OR5B21 on this pathway as well as two transcription factors known to co-operate with NF-κB as synergistic initiators and master regulators of EMT, the signal transducer and activator of transcription 3 (STAT3) and the CCAAT/enhancer binding protein b (C/EBPβ)   Of importance, OR5B21 knockdown inhibited phosphorylation of STAT3 and reversed the expression of MMP2, MMP9, and Snail, which coincided with a decrease in both C/EBPβ levels and activation of NF-κB, whereas overexpression of OR5B21 had the opposite effect, endorsing the role of C/EBPβ/STAT3 in OR5B21-induced metastasis   Together, these data suggest that OR5B21 promotes breast cancer metastasis to different tissues by activating EMT through the STAT3/NF-κB/C/EBPβ signaling axis, revealing OR5B21 as a potential target for breast cancer therapy
10. STC2 (Stanniocalcin-2) up-regulates STAT3 (indirect).
  Evidence (PMID 29207625; Mus musculus, COS-7 cell): STC2 activates STAT3 signaling pathway in the hypothalamus and GT1-7 cells
11. ALK (ALK tyrosine kinase receptor) up-regulates STAT3 by binding.
  Evidence (PMID 16084951; Homo sapiens, lymphoma cell): Npm-alk has been shown to activate signal transducer and activator of transcription (stat) 3, a transcriptional regulator of cyclin d3.Proteins that interact with alk tyrosine kinase play important roles in mediating downstream cellular signals. Previously reported proteins in the alk signal pathway were identified including pi3-k, jak2, jak3, stat3, grb2, irs, and plcgamma1.
  Evidence (PMID 14968112; Homo sapiens, lymphoma cell): Npm-alk has been shown to activate signal transducer and activator of transcription (stat) 3, a transcriptional regulator of cyclin d3.Proteins that interact with alk tyrosine kinase play important roles in mediating downstream cellular signals. Previously reported proteins in the alk signal pathway were identified including pi3-k, jak2, jak3, stat3, grb2, irs, and plcgamma1.
12. DSCAM (Cell adhesion molecule DSCAM) up-regulates the activity of STAT3 by binding.
  Evidence (PMID 30745319; Homo sapiens, neuron): Our findings now further suggest that STAT3 and the adaptor protein SH2D2A interact with tyrosine‐containing motifs within the DSCAM/L1 ICDs. The SH2 domains of both STAT3 and SH2D2A are known to bind to phosphorylated tyrosine residues in the context of such motifs. Thus, the interactions between DSCAMs and SH2‐domain containing proteins seem to play a central and conserved role in Dscam signaling in the context of dynamic changes of tyrosine‐phosphorylation levels.
13. DSCAML1 (Cell adhesion molecule DSCAML1) up-regulates the activity of STAT3 by binding.
  Evidence (PMID 30745319; Homo sapiens, neuron): Our findings now further suggest that STAT3 and the adaptor protein SH2D2A interact with tyrosine‐containing motifs within the DSCAM/L1 ICDs. The SH2 domains of both STAT3 and SH2D2A are known to bind to phosphorylated tyrosine residues in the context of such motifs. Thus, the interactions between DSCAMs and SH2‐domain containing proteins seem to play a central and conserved role in Dscam signaling in the context of dynamic changes of tyrosine‐phosphorylation levels.
14. Interleukin-23 receptor-ligand complex (complex: IL12B, IL12RB1, IL23A, IL23R) up-regulates the activity of STAT3 by binding.
  Evidence (PMID 12023369; Homo sapiens): IL-23 is a heterodimeric cytokine composed of the IL-12p40 "soluble receptor" subunit and a novel cytokine-like subunit related to IL-12p35, termed p19. Human and mouse IL-23 exhibit some activities similar to IL-12, but differ in their capacities to stimulate particular populations of memory T cells. Like IL-12, IL-23 binds to the IL-12R subunit IL-12Rbeta1. However, it does not use IL-12Rbeta2. In this study, we identify a novel member of the hemopoietin receptor family as a subunit of the receptor for IL-23, "IL-23R." IL-23R pairs with IL-12Rbeta1 to confer IL-23 responsiveness on cells expressing both subunits. IL-23R associates constitutively with Jak2 and in a ligand-dependent manner with stat3.
15. JAK1 (Tyrosine-protein kinase JAK1) up-regulates the activity of STAT3 by binding.
  Evidence (PMID 24710148; Homo sapiens): The binding of lif to the lifr induces its heterodimerization with gp130. The formation of this complex results in the activation of the receptor-associated janus kinases (jaks), in the phosphorylation of receptor docking sites, and finally in the recruitment of src homology-2 (sh2) domain containing proteins such as stat3 (signal transducer and activator of transcription 3).
16. LEPR (Leptin receptor) up-regulates the activity of STAT3 by binding.
  Evidence (PMID 11018044; Homo sapiens, HEK-293 cell): LRb signaling is initiated by leptin binding to the extracellular domain of the LRb dimer, leading to Jak2 transphosphorylation and activation. Activated Jak2 mediates the tyrosine phosphorylation of Tyr985 and Tyr1138of LRb. These phosphotyrosine residues immediately function as binding sites (double-ended lines) for SHP-2 and STAT3, both of which quickly become tyrosine-phosphorylated by Jak2.
17. TRiC (complex: TCP1, CCT6A, CCT5, CCT3, CCT8, CCT4, CCT2, CCT7) stabilizes STAT3 by binding.
  Evidence (PMID 36185250; Homo sapiens): Mammalian cells contain an evolutionarily conserved type II chaperonin called chaperonin containing tailless complex polypeptide 1 (CCT) or tailless complex polypeptide 1 ring complex (TRiC). The CCT complex is composed of eight subunits [CCT1-8 (yeast) or CCTα-θ (mammals)] and folds substrates needed for cell invasion and proliferation, such as actin, tubulin, and cell division cycle protein 20 homolog (cdc20), as well as oncoproteins like signal transducer and activator of transcription 3 (STAT3), Kirsten rat sarcoma viral oncogene homolog (KRAS), and Myelocytomatosis (MYC).
18. PTPRG (Receptor-type tyrosine-protein phosphatase gamma) up-regulates the activity of STAT3 by dephosphorylation at Tyr705 (DPGSAAPyLKTKFIC).
  Evidence (PMID 25624455; in vitro): PTPRG activation by the P1-WD peptide affected the tyrosine phosphorylation of several signaling molecules. Data analysis identified 31 molecules whose phosphorylation was modified in a statistically significant manner (Table I). inhibition of ABL1, BMX, BTK, DAB1, ITGB1, JAK2, KDR, KIT, LIMK1, MET, PDGFRB, SHC1, and VCL correlates with tyrosine dephosphorylation. In contrast, SRC inhibition correlates with hyperphosphorylation of the inhibitory Tyr530 residue and with dephosphorylation of the activatory Tyr419. Moreover, CDK2 and CTTN inhibition correlates with a hyperphosphorylation of the inhibitory Tyr15 and Tyr470, respectively. In contrast, a subgroup of 13 proteins, including BLNK, DOK2, ERBB2, GRIN2B, INSR, PDGFRA, PRKCD, PXN, STAT1, STAT2, STAT3, STAT5A, and ZAP70, appears to be activated by PTPRG activity.
19. ABL1 (Tyrosine-protein kinase ABL1) up-regulates the activity of STAT3 by phosphorylation at Tyr705 (DPGSAAPyLKTKFIC).
  Evidence (PMID 23383209; Homo sapiens): Previously, we showed that c-Abl and Arg promote phosphorylation of the STAT3 transcription factor (Y705) in a variety of cancer cell lines , . Since c-Abl and Arg activate STAT3, we investigated whether c-Abl and Arg regulate NF-kappaB signaling.
20. ALK (ALK tyrosine kinase receptor) up-regulates the activity of STAT3 by phosphorylation.
  Evidence (PMID 11850821; Homo sapiens): Anaplastic lymphoma kinase (ALK) activates Stat3 and protects hematopoietic cells from cell death. We show here that expression of activated ALK induces the constitutive phosphorylation of Stat3 in transfected cells as well as in primary human ALCLs.
21. BMX (Cytoplasmic tyrosine-protein kinase BMX) up-regulates the activity of STAT3 by phosphorylation.
  Evidence (PMID 22348200; Homo sapiens): BMX activates STAT3 in glioblastoma stem cells. BMX has previously been identified as an activator of STAT3, and BMX can phosphorylate STAT3 in vitro.
22. BUB1 (Mitotic checkpoint serine/threonine-protein kinase BUB1) up-regulates the activity of STAT3 by phosphorylation at Ser727 (NTIDLPMsPRTLDSL).
  Evidence (PMID 34852826; Homo sapiens): This study showed that the BUB1 kinase drives the progression and proliferation of BCa by regulating the transcriptional activation of STAT3 signaling and may be an attractive candidate for therapeutic targeting in BCa. We further identified through a series of molecular and cell biological approaches that BUB1 interacted directly with STAT3 and mediated the phosphorylation of STAT3 at Ser727.
23. CDK5 (Cyclin-dependent kinase 5) up-regulates STAT3 by phosphorylation at Ser727 (NTIDLPMsPRTLDSL).
  Evidence (PMID 15096606; Homo sapiens, neuron, muscle, myotube, brain): We report here that the cdk5/p35 complex associates with stat3 and phosphorylates stat3 on the ser-727 residue in vitro and in vivo. Ser phosphorylation of stat3 and transcription of stat3 target genes, such as c-fos and junb, in a cdk5-dependent manner.
24. DAPK3 (Death-associated protein kinase 3) up-regulates the activity of STAT3 by phosphorylation at Ser727 (NTIDLPMsPRTLDSL).
  Evidence (PMID 16219639; Homo sapiens): ZIPK phosphorylated STAT3 on serine 727 (Ser727) and enhanced STAT3 transcriptional activity.
25. DYRK1A (Dual specificity tyrosine-phosphorylation-regulated kinase 1A) up-regulates the activity of STAT3 by phosphorylation at Ser727 (NTIDLPMsPRTLDSL).
  Evidence (PMID 31454149; Homo sapiens): DYRK1A overexpression promotes STAT3 activity by phosphorylating STAT3 at Ser727 and contributes to reduced neuronal production and increased astroglial generation in DS.
26. EGFR (Epidermal growth factor receptor) up-regulates the activity of STAT3 by phosphorylation.
  Evidence (PMID 22693070; Homo sapiens, breast cancer cell): The transcription factors stat1, stat3, and stat5 are directly phosphorylated by erbb-1, subsequent to which they dimerize through phosphotyrosine-sh2 domain interactions and translocate to the nucleus to activate gene trascription critical for proliferation.
  Evidence (PMID 14967450; Homo sapiens): The transcription factors stat1, stat3, and stat5 are directly phosphorylated by erbb-1, subsequent to which they dimerize through phosphotyrosine-sh2 domain interactions and translocate to the nucleus to activate gene trascription critical for proliferation.
27. EIF2AK2 (Interferon-induced, double-stranded RNA-activated protein kinase) up-regulates the activity of STAT3 by phosphorylation at Tyr705 (DPGSAAPyLKTKFIC), Ser727 (NTIDLPMsPRTLDSL).
  Evidence (PMID 25360179; Homo sapiens): Silencing PKR gene expression in HepG2 cells with siRNA reduced STAT3 phosphorylation at Tyr705 and Ser727 (XREF_FIG). The results also revealed that PKR activates STAT3, a transcription factor associated with primary liver tumors, which is suggested to promote tumor cell proliferation.
28. EML4-ALK (fusion protein) up-regulates the activity of STAT3 by phosphorylation.
  Evidence (PMID 21415216; Mus musculus, NIH-3T3 cell): We also found that phosphorylation of both the mitogen-activated proteinkinase (MAPK) ERK and STAT3 was markedly increased inthe cells expressing either variant of EML4-ALK[.]. Oncogenic EML4-ALK tyrosine kinase activates ERKand STAT3 signaling pathways
29. EPHB1 (Ephrin type-B receptor 1) up-regulates the activity of STAT3 by phosphorylation.
  Evidence (PMID 29079839; Homo sapiens): By integrating mouse in vivo and in vitro models with human iPSC derived astrocytes, we provide direct evidence that EphB1 can induce early astrocytic STAT3 activation via ephrin-B1 signalling. We confirmed that EphB1 activates astrocytes by inducing ephrin-B1 dependent STAT3 phosphorylation.
30. FER (Tyrosine-protein kinase Fer) up-regulates the activity of STAT3 by phosphorylation.
  Evidence (PMID 10878010; Homo sapiens): Replacing the unique 43-amino acid-long N-terminal tail of p51 (ferT) with a parallel segment from the N-terminal tail of p94 (fer) did not change the subcellular localization of p51 (ferT) but enabled it to activate Stat3. When combined with immunoprecipitation analysis, this assay showed that p94 (fer) can lead to the tyrosine phosphorylation and activation of Stat3 but not of Stat1 or Stat2.
31. FES (Tyrosine-protein kinase Fes/Fps) up-regulates the activity of STAT3 by phosphorylation at Tyr705 (DPGSAAPyLKTKFIC).
  Evidence (PMID 15003822; Homo sapiens): Fes also induced Tyr 705 phosphorylation and DNA binding activity of STAT3, in agreement with the idea that Fes can regulate transcriptional activation through Fes dependent phosphorylation of transcription factors.On the basis of these findings, we propose that Fes activation of critical transcriptional regulators such as PU.1 is part of the mechanism by which this kinase induces macrophage differentiation of myeloid progenitors. We conclude that Fes may regulate granulocytic differentiation at least in part through activation of C/EBP-alpha and STAT3.In 32D cells, Fes activated STAT3 and C/EBP-alpha, two important regulators of granulocytic differentiation [14,15].
32. FGFR3 (Fibroblast growth factor receptor 3) up-regulates the activity of STAT3 by phosphorylation at Tyr705 (DPGSAAPyLKTKFIC).
  Evidence (PMID 10918587; Homo sapiens, HEK-293 cell): Activation of Stat1 and Stat3 by FGFR derivatives. Lysates of 293T cells transfected as indicated were analysed by Western blotting using Phospho-Stat1 (Y701) antisera (top) or Stat1 antisera (bottom). (b) The same lysates in (a) were re-examined for phosphorylated Stat3 by Western blotting with Phospho-Stat3 (Y705) (top). all three FGFR family members examined here are able to lead to Stat activation. Expression of the 'TDII-like' derivatives of FGFR1, FGFR3, and FGFR4, as well as myrR1-WT, led to phosphorylation of both Stat1 and Stat3.
33. FGFR4 (Fibroblast growth factor receptor 4) up-regulates the activity of STAT3 by phosphorylation at Tyr705 (DPGSAAPyLKTKFIC).
  Evidence (PMID 10918587; Homo sapiens): Activation of Stat1 and Stat3 by FGFR derivatives. Lysates of 293T cells transfected as indicated were analysed by Western blotting using Phospho-Stat1 (Y701) antisera (top) or Stat1 antisera (bottom). (b) The same lysates in (a) were re-examined for phosphorylated Stat3 by Western blotting with Phospho-Stat3 (Y705) (top). all three FGFR family members examined here are able to lead to Stat activation. Expression of the 'TDII-like' derivatives of FGFR1, FGFR3, and FGFR4, as well as myrR1-WT, led to phosphorylation of both Stat1 and Stat3.
34. HCK (Tyrosine-protein kinase HCK) up-regulates the activity of STAT3 by phosphorylation at Tyr705 (DPGSAAPyLKTKFIC).
  Evidence (PMID 12244095; in vitro): Activation of STAT3 by the Src family kinase Hck requires a functional SH3 domain. Direct Phosphorylation of STAT3 on Tyr-705 by Src Family Kinases
35. IRAK1 (Interleukin-1 receptor-associated kinase 1) up-regulates STAT3 by phosphorylation at Ser727 (NTIDLPMsPRTLDSL).
  Evidence (PMID 15465816; Homo sapiens): Irak1 can directly use stat3 as a substrate and cause stat3 serine 727 phosphorylation.
36. JAK1 (Tyrosine-protein kinase JAK1) up-regulates the activity of STAT3 by phosphorylation at Tyr705 (DPGSAAPyLKTKFIC).
  Evidence (PMID 19723038; Homo sapiens): The activation of stat-3 is regulated by phosphorylation of tyrosine 705 by receptor and nonreceptor protein tyrosine kinases. These include epidermal growth factor receptor (egfr) kinase, src, janus-activated kinases (jak), and extracellular signal-regulated kinase (erk).
  Evidence (PMID 26260587; Mus musculus): IL10R2 recruits cytoplasmic protein Jak1 followed by phosphorylation of tyrosine at position 705 in the STAT3 (705Y-STAT3) molecule. Phosphorylated STAT3 forms a homodimer, which is then translocated to the nucleus to facilitate transcriptional regulation of target genes.
37. JAK2 (Tyrosine-protein kinase JAK2) up-regulates the activity of STAT3 by phosphorylation at Tyr705 (DPGSAAPyLKTKFIC).
  Evidence (PMID 9575217; Homo sapiens, Hep-G2 cell): Activation of wild type stat3: il-6 treatment causes stat3 recruitment to receptor tyrosine phosphopeptides (gp130) where it is phosphorylated on tyrosine 705 (y) by jak kinase
  Evidence (PMID 9575217; Homo sapiens, Hep-G2 cell): Inactive cytoplasmic STATs are recruited to the activated receptor by docking of the STAT SH2 domain to selected receptor tyrosine phosphopeptides, where they are in turn phosphorylated on a single tyrosine by Jak kinases. Has been identified tyrosine 705 of Stat3 as the likely site of phosphorylation by Jak kinases during signal transduction.
38. JAK3 (Tyrosine-protein kinase JAK3) up-regulates STAT3 by phosphorylation.
  Evidence (PMID 30029643; Homo sapiens): Since Jak-STAT pathway primarily activated in IL-15-me- diated cell proliferation, we tested whether it is also participates in IL-15-mediated proliferation of FAPs. Interestingly, we found the expression of phospho-Jak3 and phospho-Tyk2, as well as their downstream, phospho- STAT3 and phospho-STAT5, was significantly upregulated
39. LCK (Tyrosine-protein kinase Lck) up-regulates the activity of STAT3 by phosphorylation.
  Evidence (PMID 10617281; Homo sapiens): Lck was able to induce tyrosine phosphorylation of STAT3 to a level equal to or greater than that induced by Jak2. This finding, along with the previous data, gives strong evidence that Lck can directly and positively affect STAT3 activity.Our data provide strong evidence that Lck can activate STAT3 via phosphorylation in baculovirus infected insect cells.
40. LEPR (Leptin receptor) up-regulates the activity of STAT3 by phosphorylation.
  Evidence (PMID 18718905; Homo sapiens, HT-1080 cell): These observations indicate that leptin stimulates tyrosine phosphorylation of STAT3 via LEPRb but independent of JAK2.
41. LYN (Tyrosine-protein kinase Lyn) up-regulates the activity of STAT3 by phosphorylation.
  Evidence (PMID 17146444; Homo sapiens): An in vitro phosphorylation assay showed that Lyn directly phosphorylates STAT3.
42. MAP3K1 (Mitogen-activated protein kinase kinase kinase 1) up-regulates the activity of STAT3 by phosphorylation at Ser727 (NTIDLPMsPRTLDSL).
  Evidence (PMID 17563747; Homo sapiens): Phosphorylation of s727 induces pin1 binding which increases transcription. Pin1 binding increases stat3 interaction with p300 and dna.
43. MAP3K14 (Mitogen-activated protein kinase kinase kinase 14) up-regulates the activity of STAT3 by phosphorylation at Ser727 (NTIDLPMsPRTLDSL), Tyr705 (DPGSAAPyLKTKFIC).
  Evidence (PMID 17543278; Homo sapiens): Activation of Stat3 by NIK requires NIK kinase activity as showed by kinase assays. When we transfected NIK into LNCaP cells, NIK was able to phosphorylate Stat3 at both tyrosine 705 and serine 727 residues.
  Evidence (PMID 17543278; Homo sapiens): Activation of Stat3 by NIK requires NIK kinase activity as showed by kinase assays. When we transfected NIK into LNCaP cells, NIK was able to phosphorylate Stat3 at both tyrosine 705 and serine 727 residues ( Fig. 3 A).
44. MAPK14 (Mitogen-activated protein kinase 14) up-regulates STAT3 by phosphorylation at Ser727 (NTIDLPMsPRTLDSL).
  Evidence (PMID 18691976; Homo sapiens): Kinase-selective enrichment enables quantitative phosphoproteomics of the kinome across the cell cycle.
  Evidence (PMID 17502367; Homo sapiens): All stats are phosphorylated on at least one serine residue in their tad specifically, ser727 in stats 1 and 3 and ser721 in stat4. Stat serine kinases have been identified through the use of inhibitors, dominant-negative alleles, and in vitro kinase assays. They include mapk (p38mapk: stats 1, 3, 4;erk: stat3, 5;jnk: stat3), pkc_ (stat1, stat3), mtor (stat3), nlk (stat3 (42)), and camkii and ikk_ (stat1 (39, 40, 43)).STAT Serine phosphorylation regulates transcriptional activity (see below).
45. MAPK3 (Mitogen-activated protein kinase 3) up-regulates STAT3 by phosphorylation at Tyr705 (DPGSAAPyLKTKFIC), Ser727 (NTIDLPMsPRTLDSL).
  Evidence (PMID 19723038; Homo sapiens): The activation of stat-3 is regulated by phosphorylation of tyrosine 705 by receptor and nonreceptor protein tyrosine kinases these include epidermal growth factor receptor (egfr) kinase,92 src,5 janus-activated kinases (jak), and extracellular signal-regulated kinase (erk)a constitutively active galpha16 mutant, galpha16ql, stimulated stat3-dependent luciferase activity as well as the phosphorylation of stat3 at both tyr705 and ser727. Galpha16ql-induced stat3 activation was enhanced by overexpression of extracellular signal-regulated kinase 1 (erk1
  Evidence (PMID 14551213; Homo sapiens, leukemia cell, kidney): The activation of stat-3 is regulated by phosphorylation of tyrosine 705 by receptor and nonreceptor protein tyrosine kinases these include epidermal growth factor receptor (egfr) kinase,92 src,5 janus-activated kinases (jak), and extracellular signal-regulated kinase (erk)a constitutively active galpha16 mutant, galpha16ql, stimulated stat3-dependent luciferase activity as well as the phosphorylation of stat3 at both tyr705 and ser727. Galpha16ql-induced stat3 activation was enhanced by overexpression of extracellular signal-regulated kinase 1 (erk1
46. MAPK3 (Mitogen-activated protein kinase 3) up-regulates the activity of STAT3 by phosphorylation at Ser727 (NTIDLPMsPRTLDSL).
  Evidence (PMID 14551213; Homo sapiens, HEK-293 cell): The hematopoietic-specific Galpha16 protein has recently been shown to mediate receptor-induced activation of the signal transducer and activator of transcription 3 (STAT3). In the present study, we have delineated the mechanism by which Galpha16 stimulates STAT3 in human embryonic kidney 293 cells. A constitutively active Galpha16 mutant, Galpha16QL, stimulated STAT3-dependent luciferase activity as well as the phosphorylation of STAT3 at both Tyr705 and Ser727. Galpha16QL-induced STAT3 activation was enhanced by overexpression of extracellular signal-regulated kinase 1 (ERK1),
47. MAPK8 (Mitogen-activated protein kinase 8) up-regulates the activity of STAT3 by phosphorylation at Ser727 (NTIDLPMsPRTLDSL).
  Evidence (PMID 23255093; Homo sapiens, BEAS-2B cell): Transfection of the cells with sirna specific for jnk1 revealed that jnk silencing reduced serine727 phosphorylation of stat3,
48. MAPK9 (Mitogen-activated protein kinase 9) up-regulates STAT3 by phosphorylation at Ser727 (NTIDLPMsPRTLDSL).
  Evidence (PMID 18691976; Homo sapiens; The effect has been demonstrated using P45984-2): Kinase-selective enrichment enables quantitative phosphoproteomics of the kinome across the cell cycle.
49. MDK (Midkine) up-regulates the activity of STAT3 by phosphorylation.
  Evidence (PMID 20431264; Mus musculus, 3T3-L1 cell): Phosphorylation of STAT3 by MK stimulates the proliferation of postconfluent 3T3-L1 cells, leading to adipogenesis.
50. MET (Hepatocyte growth factor receptor) up-regulates the activity of STAT3 by phosphorylation.
  Evidence (PMID 30143645; Homo sapiens): It has been reported that c-Met can activate STAT3 at the endosome and phosphorylated STAT3 induced by c-Met is colocalized with EEA1, an early endosome marker.
51. MTOR (Serine/threonine-protein kinase mTOR) up-regulates STAT3 by phosphorylation at Ser727 (NTIDLPMsPRTLDSL).
  Evidence (PMID 18691976; Homo sapiens): Kinase-selective enrichment enables quantitative phosphoproteomics of the kinome across the cell cycle.
  Evidence (PMID 16740698; Homo sapiens, glioblastoma cell): Serine phosphorylation and maximal activation of stat3 during cntf signaling is mediated by the rapamycin target mtor. / a stat3 peptide was efficiently phosphorylated on ser727 in a cntf-dependent manner by mtor
52. NEK6 (Serine/threonine-protein kinase Nek6) up-regulates the activity of STAT3 by phosphorylation at Tyr705 (DPGSAAPyLKTKFIC), Ser727 (NTIDLPMsPRTLDSL).
  Evidence (PMID 20595392; Homo sapiens, HEK-293 cell; done): Our data also show that NEK6 interacts with STAT3, an oncogenic transcription factor, and phosphorylates STAT3 on Ser(727), which is important for transcriptional activation. These results demonstrate that NEK6 interacts with and phosphorylates STAT3, an event that could play an important role in oncogenesis. For the maximal activation of STAT3 signaling, phosphorylation of both Tyr705 and Ser727 is required. Phosphorylation of Tyr705 induces dimerization, nuclear translocation, and DNA binding of the STAT3 protein, whereas phosphorylation of Ser727 is important for transcriptional activation.
53. NLK (Serine/threonine-protein kinase NLK) up-regulates STAT3 by phosphorylation at Ser727 (NTIDLPMsPRTLDSL).
  Evidence (PMID 17563747; Homo sapiens, breast cancer cell): Phosphorylation of s727 induces pin1 binding which increases transcription. Pin1 binding increases stat3 interaction with p300 and dna.
54. PK (protein family: PKM, PKLR) up-regulates the activity of STAT3 by phosphorylation.
  Evidence (PMID 22306293; in vitro; inferred from family member): PKM2 activates transcription of MEK5 by phosphorylating stat3 at Y705. In vitro phosphorylation assays show that PKM2 is a protein kinase using PEP as a phosphate donor
55. PK (protein family: PKM, PKLR) up-regulates STAT3 by phosphorylation at Tyr705 (DPGSAAPyLKTKFIC).
  Evidence (PMID 22306293; Homo sapiens): Pkm2 activates transcription of mek5 by phosphorylating stat3 at y705. pkm2 regulates mek5 transcription via activation of stat3
56. PKM (Pyruvate kinase PKM) up-regulates STAT3 by phosphorylation at Tyr705 (DPGSAAPyLKTKFIC).
  Evidence (PMID 22306293; Homo sapiens): Pkm2 activates transcription of mek5 by phosphorylating stat3 at y705. pkm2 regulates mek5 transcription via activation of stat3
57. PKM (Pyruvate kinase PKM) up-regulates the activity of STAT3 by phosphorylation at Tyr705 (DPGSAAPyLKTKFIC).
  Evidence (PMID 22306293; in vitro): PKM2 activates transcription of MEK5 by phosphorylating stat3 at Y705. In vitro phosphorylation assays show that PKM2 is a protein kinase using PEP as a phosphate donor
58. PRKCD (Protein kinase C delta type) up-regulates STAT3 by phosphorylation at Ser727 (NTIDLPMsPRTLDSL).
  Evidence (PMID 16418226; Homo sapiens): Abrogation of pkcdelta activity inhibited insulin-induced stat3 phosphorylation, pkcdelta-stat3 association and nuclear translocation.
59. PRKCE (Protein kinase C epsilon type) up-regulates STAT3 by phosphorylation at Ser727 (NTIDLPMsPRTLDSL).
  Evidence (PMID 16418226; Homo sapiens, skin): Abrogation of pkcdelta activity inhibited insulin-induced stat3 phosphorylation, pkcdelta-stat3 association and nuclear translocation.
60. PTK2B (Protein-tyrosine kinase 2-beta) up-regulates the activity of STAT3 by phosphorylation.
  Evidence (PMID 26084289; Homo sapiens): These results imply that following EGF stimulation, PYK2 enhances a STAT3-dependent IL8 expression, thus creating a positive feedback loop between ErbB receptors, PYK2, and IL8. These results suggest that PYK2-induced STAT3 phosphorylation is crucial for IL8 secretion, while IL8 is crucial for EGF-induced MMP9 transcription (Figure xref ) and for SKBR3 invasion (Figure xref ).
61. PTK6 (Protein-tyrosine kinase 6) up-regulates the activity of STAT3 by phosphorylation at Tyr705 (DPGSAAPyLKTKFIC).
  Evidence (PMID 26247733; Homo sapiens): 29 PTK6 promotes activating phosphorylation of STAT3 at tyrosine residue 705. STAT3 has been shown to promote tumor initiation of different tumor types, including those of the gastrointestinal tract and skin, and PTK6 was previously shown to promote STAT3 activation and tumorigenesis in mouse models of colon and skin cancer.
62. RET/PTC2 up-regulates the activity of STAT3 by phosphorylation at Tyr705 (DPGSAAPyLKTKFIC).
  Evidence (PMID 12637586; Homo sapiens): In addition, RET/PTC-mediated cellular transformation and proliferation of transformed cells require tyrosine 705 phosphorylation of STAT3 in NIH3T3 cells. We conclude that STAT3 activation by the RET/PTC tyrosine kinase is one of the critical signaling pathways for the regulation of specific genes, such as cyclin D1, vascular endothelial growth factor, and intercellular adhesion molecule 1, and for cellular transformation.
63. RPS6KA5 (Ribosomal protein S6 kinase alpha-5) up-regulates STAT3 by phosphorylation at Ser727 (NTIDLPMsPRTLDSL).
  Evidence (PMID 12763138; Homo sapiens): The stat3-mediated transactivation was reduced by blocking the stat3 serine phosphorylation with the mek inhibitor u0126 or by expression of kinase-inactive msk1.
  Evidence (PMID 20626350; Homo sapiens): Msk (mitogen- and stress-activated kinase) 1 and 2 can directly phosphorylate and activate transcription factors such as creb, atf1, the nf- b isoform p65 and stat (signal transducer and activator of transcription) 1 and 3
64. SRC (Proto-oncogene tyrosine-protein kinase Src) up-regulates the activity of STAT3 by phosphorylation at Tyr705 (DPGSAAPyLKTKFIC).
  Evidence (PMID 14551213; Homo sapiens, HEK-293 cell): In the present study, we have delineated the mechanism by which Galpha16 stimulates STAT3 in human embryonic kidney 293 cells. A constitutively active Galpha16 mutant, Galpha16QL, stimulated STAT3-dependent luciferase activity as well as the phosphorylation of STAT3 at both Tyr705 and Ser727.The involvement of tyrosine kinases such as c-Src and Janus kinase 2 and 3 (JAK2 and JAK3) in Galpha16QL-induced activation of STAT3 was illustrated by the combined use of selective inhibitors and dominant negative mutants.
  Evidence (PMID 9566874; Mus musculus, NIH-3T3 cell): Previous studies have demonstrated that one STAT family member, Stat3, possesses constitutively elevated tyrosine phosphorylation and DNA-binding activity in fibroblasts stably transformed by the Src oncoprotein.We conclude that Stat3 activation by the Src oncoprotein leads to specific gene regulation and that Stat3 is one of the critical signaling pathways involved in Src oncogenesis.
65. SYK (Tyrosine-protein kinase SYK) up-regulates the activity of STAT3 by phosphorylation.
  Evidence (PMID 26848618; Homo sapiens): The current study indicates that the plasma cell malignancy is also associated with Syk-activated STAT3 directly downstream of reelin-induced integrin β1 engagement and FAK/Src activation (Figure xref ). The integrin-activated spleen tyrosine kinase (Syk) was shown to promote STAT3 phosphorylation [42, 44].
66. TNK2 (Activated CDC42 kinase 1) up-regulates the activity of STAT3 by phosphorylation at Tyr705 (DPGSAAPyLKTKFIC).
  Evidence (PMID 28739485; Homo sapiens): Since STAT1 and STAT3 are structurally related [3], we also assessed if ACK1 could induce the phosphorylation of STAT3 at residue Y705 (p-STAT3). Our work demonstrates that catalytically active ACK1 can promote the activation of STAT1 and STAT3. Here we demonstrate that catalytically active ACK1 induces the tyrosine phosphorylation of STAT1 and STAT3.
67. TYK2 (Non-receptor tyrosine-protein kinase TYK2) up-regulates STAT3 by phosphorylation.
  Evidence (PMID 30029643; Homo sapiens): Since Jak-STAT pathway primarily activated in IL-15-me- diated cell proliferation, we tested whether it is also participates in IL-15-mediated proliferation of FAPs. Interestingly, we found the expression of phospho-Jak3 and phospho-Tyk2, as well as their downstream, phospho- STAT3 and phospho-STAT5, was significantly upregulated
  Evidence (PMID 10542297; Homo sapiens): Stat3 activation requires kinase function of tyk2.
68. PPARG (Peroxisome proliferator-activated receptor gamma) down-regulates STAT3 (indirect).
  Evidence (PMID 17681149; Homo sapiens, macrophage): Transcriptional repression of inflammatory response genes occurs by negative interference of PPARg with the nuclear factor kB (NF-kB), signal transducer and activator of transcription (STAT), and activating protein 1 (AP-1) signaling pathways
69. SMAD3/PIAS3 (complex: SMAD3, PIAS3) down-regulates STAT3.
  Evidence (PMID 26194464; Homo sapiens): In summary, the TGF-b/IL-6/TCR-pERK-Smad2L (Ser255) axis is the positive regulator, whereas unphosphorylated Smad3C-PIAS3 complex is the negative regulator of STAT3-induced transcriptional processes for TH17 differentiation
70. SOCS3 (Suppressor of cytokine signaling 3) down-regulates the activity of STAT3 (indirect).
  Evidence (PMID 24600449; Homo sapiens): A main role of SOCS3 results from its binding to both the JAK kinase and the cytokine receptor, which results in the inhibition of STAT3 activation.
71. SOCS3 (Suppressor of cytokine signaling 3) down-regulates STAT3 (indirect).
  Evidence (PMID 21628332; Homo sapiens, macrophage): SOCS3 attenuates IL-6-induced STAT3 anti-inflammatory effects, as well as IL-4-induced insulin receptor substrate-2/PI3K-mediated gene expression.
72. DAB2IP (Disabled homolog 2-interacting protein) down-regulates the activity of STAT3 by binding.
  Evidence (PMID 26512963; Homo sapiens, prostate cancer cell line): DAB2IP could interact with the signal transducer and activator of transcription 3 (STAT3) via its unique PR domain and suppress STAT3 phosphorylation and transactivation, leading to the inhibition of survivin expression in PCa cells.
73. FOXO1 (Forkhead box protein O1) down-regulates the activity of STAT3 by binding.
  Evidence (PMID 25510553; Homo sapiens, HEK-293 cell): FoxO1, which is up-regulated during early stages of diet-induced leptin resistance, directly interacts with STAT3 and prevents STAT3 from binding to specificity protein 1 (SP1)-pro-opiomelanocortin (POMC) promoter complex, and thereby inhibits STAT3-mediated regulation of POMC transcription.
74. HIC1 (Hypermethylated in cancer 1 protein) represses the expression of STAT3 by binding.
  Evidence (PMID 24067369; Homo sapiens, MDA-MB-231 cell): HIC1 interacts with the DNA binding domain of STAT3 and suppresses the binding of STAT3 to its target gene promoters. HIC1 C-terminal domain binds to STAT3. HIC1 mutant defective in STAT3 interaction reduced its repressive effect on STAT3 DNA binding activity, the reporter activity and gene expression of the VEGF and c-Myc genes, and cell growth in MDA-MB 231 cells.
75. PIAS3 (E3 SUMO-protein ligase PIAS3) down-regulates the activity of STAT3 by binding.
  Evidence (PMID 9388184; Homo sapiens): PIAS3 blocked the DNA- binding activity of Stat3 and inhibited Stat3-mediated gene activation. Although Stat1 is also phosphorylated in response to IL-6, PIAS3 did not interact with Stat1 or affect its DNA-binding or transcriptional activity. The results indicate that PIAS3 is a specific inhibitor of Stat3.
76. 5,15-Diphenyl-21H,23H-porphine (chemical) down-regulates the activity of STAT3 by chemical inhibition.
  Evidence (PMID 26260587; Homo sapiens): 15-DPP is an effective STAT3 inhibitor and blocks IL10-mediated signalling in macrophages leading to altered regulation of CNV
77. S3I-201 (chemical) down-regulates STAT3 by chemical inhibition.
  Evidence (Other; Homo sapiens; Selleck)
78. DUSP22 (Dual specificity protein phosphatase 22) down-regulates the activity of STAT3 by dephosphorylation (indirect).
  Evidence (PMID 16636663; Homo sapiens): IL-6 and LIF-induced LMW-DSP2 expression in murine testicular or hepatoma cell lines, while LMW-DSP2 overexpression in 293T cells suppressed IL-6-induced phosphorylation and activation of STAT3. These results strongly suggest that LMW-DSP2 acts as a negative regulator of the IL-6/LIF/STAT3-mediated signaling pathway.
79. DUSP3 (Dual specificity protein phosphatase 3) down-regulates the activity of STAT3 by dephosphorylation.
  Evidence (PMID 32475380; Homo sapiens): DUSP3 interacted with the C-terminal domain of STAT3 and dephosphorylated p-Y705 of STAT3. In summary, DUSP3 downregulated the transcriptional activity of STAT3 via dephosphorylation at Y705 and also suppressed the migratory activity of cancer cells.
80. PPP1CA (Serine/threonine-protein phosphatase PP1-alpha catalytic subunit) down-regulates the activity of STAT3 by dephosphorylation at Ser727 (NTIDLPMsPRTLDSL).
  Evidence (PMID 19440292; Homo sapiens, Hep-G2 cell, U-266 cell): Avicins dephosphorylate Stat3 in a variety of human tumor cell lines, leading to a decrease in the transcriptional activity of Stat3.  However, PD98059, an inhibitor of MEK1/2, had no significant effects on avicin-induced dephosphorylation of Stat3 (Ser 727)
81. PTPN1 (Tyrosine-protein phosphatase non-receptor type 1) down-regulates the activity of STAT3 by dephosphorylation at Tyr705 (DPGSAAPyLKTKFIC).
  Evidence (PMID 15821101; Homo sapiens): PTP1B was able to dephosphorylate activated JAK2 and STAT3 in vitro, whereas either no or a minimal effect was observed with cluster of differentiation 45 (CD45), PTPalpha and leukocyte antigen-related (LAR). By utilisation of a selective PTP1B inhibitor, the leptin-induced STAT3 activation was enhanced in cells. In conclusion, these results suggested that the negative regulatory role of PTP1B on leptin signalling is mediated through a direct and selective dephosphorylation of the two signalling molecules, JAK2 and STAT3.
82. PTPN1 (Tyrosine-protein phosphatase non-receptor type 1) down-regulates STAT3 by dephosphorylation at Tyr705 (DPGSAAPyLKTKFIC).
  Evidence (PMID 15821101; Homo sapiens): Mechanism of protein tyrosine phosphatase 1b-mediated inhibition of leptin signalling. Ptp1b plays a critical role in the down-regulation of activated-stat3 by dephosphorylating tyr705, that is the phosphorylation site of activation of stat3.
83. PTPN11 (Tyrosine-protein phosphatase non-receptor type 11) down-regulates the activity of STAT3 by dephosphorylation at Tyr705 (DPGSAAPyLKTKFIC).
  Evidence (PMID 16611743; Canis lupus familiaris, MDCK cell): In addition, SHP-2 dephosphorylates tyrosine-phosphorylated Stat1/3/5A (Ohtani et al., 2000; Wu et al., 2002; Chen et al., 2003), and downregulates Stat3-mediated biological actions (Ohtani et al., 2000). Inhibition of collagen-induced Stat3 tyrosine-705 (Stat3-p-Tyr)
84. PTPN14 (Tyrosine-protein phosphatase non-receptor type 14) down-regulates the activity of STAT3 by dephosphorylation.
  Evidence (PMID 35259601; Chlorocebus aethiops): Moreover, dephosphorylation of STAT3 by PTPN14 might occur in the cytoplasm but not in nucleus. The tyrosine phosphatase PTPN14 inhibits the activation of STAT3 in PEDV infected Vero cells.
85. PTPN2 (Tyrosine-protein phosphatase non-receptor type 2) down-regulates STAT3 by dephosphorylation at Tyr705 (DPGSAAPyLKTKFIC).
  Evidence (PMID 12138178; Homo sapiens): The nuclear isoform of protein-tyrosine phosphatase tc-ptp regulates interleukin-6-mediated signaling pathway through stat3 dephosphorylation.
86. PTPN2 (Tyrosine-protein phosphatase non-receptor type 2) down-regulates the activity of STAT3 by dephosphorylation at Tyr705 (DPGSAAPyLKTKFIC).
  Evidence (PMID 15780598; Homo sapiens): Upon ligand binding, IL-2R , IL-6R or LeptinR , IFN-_R , IFN-_R and PRLR or growth hormone (GH) receptor associated JAKs become activated. These JAKs mediate phosphorylation of specific tyrosine residues and recruit STATs. Activated STATs are released from the receptor and translocate to the nucleus. PTP1B dephosphorylates JAK2, TYK2 and STAT5 . The 45-kDa form of TC-PTP was shown to dephosphorylate JAK1 and JAK3 as well as STAT1, STAT3 and STAT5.
87. PTPN4 (Tyrosine-protein phosphatase non-receptor type 4) down-regulates the activity of STAT3 by dephosphorylation at Tyr705 (DPGSAAPyLKTKFIC).
  Evidence (PMID 31025789; Homo sapiens): In terms of molecular mechanisms, we revealed that PTPN4 dephosphorylates pSTAT3 at the Tyr705 residue with a direct interaction, which might provide novel targets for the therapy of CRC. Loss of PTPN4 Activates STAT3 to Promote the Tumor Growth in Rectal Cancer.
88. PTPN6 (Tyrosine-protein phosphatase non-receptor type 6) down-regulates STAT3 by dephosphorylation.
  Evidence (PMID 18508557; Homo sapiens): Stat3 may also be a substrate of shp1
89. PTPN9 (Tyrosine-protein phosphatase non-receptor type 9) down-regulates the activity of STAT3 by dephosphorylation at Tyr705 (DPGSAAPyLKTKFIC).
  Evidence (PMID 22394684; Homo sapiens): Results are presented as mean ± SD from three independent experiments. (B) PTPMeg2 inhibits STAT3-mediated transcriptional activity in a dose dependent manner. These results indicate that PTPMeg2 inhibits STAT3 activation with certain specificity. In this study, we demonstrated that PTPMeg2 dephosphorylates STAT3 at the Tyr705 residue by a direct interaction.
90. PTPRD (Receptor-type tyrosine-protein phosphatase delta) down-regulates the activity of STAT3 by dephosphorylation at Tyr705 (DPGSAAPyLKTKFIC).
  Evidence (PMID 19478061; Homo sapiens, HEK-293 cell): Transfection of wild-type PTPRD resulted in the specific dephosphorylation of STAT3 at tyrosine 705, a residue that must be phosphorylated for STAT3 to be active
91. PTPRD (Receptor-type tyrosine-protein phosphatase delta) down-regulates STAT3 by dephosphorylation at Tyr705 (DPGSAAPyLKTKFIC).
  Evidence (PMID 19478061; Homo sapiens, lung cancer cell, glioblastoma cell, brain): Transfection of wild-type ptprd resulted in the specific dephosphorylation of stat3 at tyrosine 705, a residue that must be phosphorylated for stat3 to be active
92. PTPRK (Receptor-type tyrosine-protein phosphatase kappa) down-regulates the activity of STAT3 by dephosphorylation at Tyr705 (DPGSAAPyLKTKFIC).
  Evidence (PMID 25612622; Homo sapiens): In this study, we investigated whether receptor-type tyrosine protein phosphatase kappa (PTPRK), the only protein tyrosine phosphatase at 6q that contains a STAT3 specifying motif, negatively regulates STAT3 activation in NKTCL. Phosphatase substrate-trapping mutant assays demonstrated the binding of PTPRK to STAT3, and phosphatase assays showed that PTPRK directly dephosphorylated phospho-STAT3(Tyr705).
93. PTPRM (Receptor-type tyrosine-protein phosphatase mu) down-regulates the activity of STAT3 by dephosphorylation at Tyr705 (DPGSAAPyLKTKFIC).
  Evidence (PMID 31900385; Homo sapiens): Thus PTPRM suppresses STAT3 signaling in DDIAS-knockdown cells, suggesting that DDIAS promotes the IL-6–mediated STAT3 signaling in malignant cancer cells by inhibiting the PTPRM function. We report that PTPRM is a novel STAT3 tyrosine phosphatase and that it negatively regulates STAT3 activation by dephosphorylating Y705 of STAT3 in the presence of IL-6.
94. PTPRO (Receptor-type tyrosine-protein phosphatase O) down-regulates the activity of STAT3 by dephosphorylation at Tyr705 (DPGSAAPyLKTKFIC), Ser727 (NTIDLPMsPRTLDSL).
  Evidence (PMID 24708807; Homo sapiens): In addition, this group found that PTPRO dephosphorylated STAT3 at Y705 and S727 then attenuated STAT3 signalling.
95. PTPRR (Receptor-type tyrosine-protein phosphatase R) down-regulates the activity of STAT3 by dephosphorylation at Tyr705 (DPGSAAPyLKTKFIC).
  Evidence (PMID 17360477; Homo sapiens, colorectal cancer cell line): Here, we report identification of signal transducer and activator of transcription 3 (STAT3) as a substrate of PTPRT. Phosphorylation of a tyrosine at amino acid Y705 is essential for the function of STAT3, and PTPRT specifically dephosphorylated STAT3 at this position.
96. PTPRT (Receptor-type tyrosine-protein phosphatase T) down-regulates the activity of STAT3 by dephosphorylation at Tyr705 (DPGSAAPyLKTKFIC).
  Evidence (PMID 17360477; Homo sapiens): Here, we report identification of signal transducer and activator of transcription 3 (STAT3) as a substrate of PTPRT. Phosphorylation of a tyrosine at amino acid Y705 is essential for the function of STAT3, and PTPRT specifically dephosphorylated STAT3 at this position. Accordingly, overexpression of normal PTPRT in colorectal cancer cells reduced the expression of STAT3 target genes. Phosphorylation of a tyrosine at amino acid Y705 is essential for the function of STAT3, and PTPRT specifically dephosphorylated STAT3 at this position.
  Evidence (PMID 17360477; Homo sapiens, HCT-116 cell, HT-29 cell; brain): Identification of STAT3 as a substrate of receptor protein tyrosine phosphatase T Phosphorylation of a tyrosine at amino acid Y705 is essential for the function of STAT3, and PTPRT specifically dephosphorylated STAT3 at this position.
97. BTK (Tyrosine-protein kinase BTK) down-regulates the activity of STAT3 by phosphorylation.
  Evidence (PMID 9751072; Homo sapiens): Phosphorylation of STAT-3 by BTK may also alter the conformation of STAT-3 in such a way as to make it inaccessible as a substrate of activating kinases such as JAK3. The ability of BTK to negatively regulate STAT-3 activity suggests several possible models for a mechanism of BTK action.
98. MAPK1 (Mitogen-activated protein kinase 1) down-regulates the activity of STAT3 by phosphorylation.
  Evidence (PMID 9872331; Homo sapiens): ERK2 phosphorylates Stat3 on three serine-containing peptides and decreases its tyrosine phosphorylation induced by EGF treatment. Here, we report that ERK2 activated by its upstream kinase, MEK1, represses Stat3 transcriptional activity induced by Src or Jak-2.
99. STK3 (Serine/threonine-protein kinase 3) down-regulates the activity of STAT3 by phosphorylation at Thr622 (KEGGVTFtWVEKDIS).
  Evidence (PMID 35722967; in vitro): Hippo pathway component MST2 kinase phosphorylates STAT3 at T622, which is located in the SH2 domain of STAT3. This phosphorylation blocks the SH2 domain in one STAT3 molecule to bind with the phosphorylated Y705 site in another STAT3 molecule, which further counteracts IL6-induced STAT3 dimerization and activation.
100. hsa-miR-106a-5p (microRNA) represses the expression of STAT3 by post transcriptional regulation.
  Evidence (PMID 36157880; Mus musculus, BTO:0006483): Interestingly, MiR-106a has been reported to be a downregulated miRNA that suppresses Th17 differentiation and reduces the severity of autoimmune inflammatory response by targeting ROR γ t and STAT3
101. hsa-miR-20b-5p (microRNA) represses the expression of STAT3 by post transcriptional regulation.
  Evidence (PMID 36157880; Mus musculus, BTO:0006483): MiR-20b is a downregulated miRNA that suppresses Th17 differentiation and reduces the severity of autoimmune inflammatory response by targeting ROR γ t and STAT3
102. hsa-mir-483-3p (microRNA) represses the expression of STAT3 by post transcriptional regulation.
  Evidence (PMID 33546665; Homo sapiens, U2-OS cell): Mechanistically, miR-483 specifically targeted the 3' untranslated region (3'UTR) of STAT3 and repressed its expression.
103. PIAS3 (E3 SUMO-protein ligase PIAS3) down-regulates STAT3 by sumoylation.
  Evidence (PMID 15138572; Homo sapiens): Stat3 mediated signaling pathways can be inhibited by pias3 (protein inhibitor of activated stat3), which was recently found to regulate protein stability and function by its sumo (small-ubiquitin like modifiers) ligase activity in promoting sumoylation of important nuclear proteins.
104. TRAF6 (TNF receptor-associated factor 6) down-regulates the activity of STAT3 by ubiquitination.
  Evidence (PMID 23185365; Homo sapiens): TRAF6 Interacts with STAT3 and Mediates the Ubiquitination of STAT3. TRAF6 Represses the Transcriptional Activity of STAT3.